Olfr549 (MGI:MGI:3030383)
Organism: Mus musculus
Type: Gene Ontology causal activity model

Annotated activities:
- Or52b3 acts causally upstream of or within sensory perception of smell [PMID 14611657]
- Or52b3 acts causally upstream of or within G protein-coupled receptor signaling pathway [PMID 14611657]
- Or52b3 has olfactory receptor activity [PMID 14611657]
Other statements:
- Or52b3 (located in membrane) [PMID 14611657]